Organism: Homo sapiens
Assembly: Heterodimer

Components:
- TLR4 (Toll-like receptor 4, UniProt O00206), 1 copy
- TLR6 (Toll-like receptor 6, UniProt Q9Y2C9), 1 copy

Reactome: R-HSA-8869699
Evidence: physical interaction evidence used in manual assertion (ECO:0000353); intact:EBI-13951319
References: PMID 20037584, PMID 33576548, PMID 34180006

Complex: TLR4-TLR6 toll-like receptor complex
Complex Portal accession: CPX-945

Type I membrane receptor that plays a crucial role in innate immunity by recognizing conserved patterns in diverse microbial molecules including lipoproteins, lipopeptides, lipopolysaccharide, flagellin, and nucleic acids. Initiates innate immune activation of macrophages and microglia.through binding of atherogenic lipids susch as oxidised LDL (CHEBI:60151) or beta-amyloid 42 complex (CPX-1070) to a shared receptor, CD36 (P16671), that provides the proximal signalling event required for TLR4-TLR6 activation

Properties: Ligand binding causes the TLR molecules to reorient their TIR domains (IPR000157), which allow docking of TIR containing proteins, such as MYD88 (Q99836) through TIR-TIR interactions.

Gene Ontology: plasma membrane (GO:0005886); innate immune response (GO:0045087); transmembrane signaling receptor activity (GO:0004888); cellular response to amyloid-beta (GO:1904646); cellular response to oxidised low-density lipoprotein particle stimulus (GO:0140052); MyD88-dependent toll-like receptor signaling pathway (GO:0002755); receptor complex (GO:0043235)